Candidate Homo sapiens genes, from OCR of the figure and alias matching: ROCK2, EGF, EGFR, CTNNB1, MDM2, MAPK1, SRC, VCAM1

Caption: Illustration of the signaling pathways associated with the major bioactive components of UR-AP for the treatment of HT
Paper: Elucidating the anti-hypertensive mechanisms of Uncaria rhynchophylla-Alisma plantago-aquatica L: an integrated network pharmacology, cluster analysis, and molecular docking approach. Tong Yin, et al. Front Chem. 2024;12(NA). PMC10941343, F12
Pathway figure: Elucidating the anti-hypertensive mechanisms of Uncaria rhynchophylla-Alisma plantago-aquatica L: an integrated network pharmacology, cluster analysis, and molecular docking approach
